Pathway figure: Pathway diagram developed using the Ingenuity Pathways Analysis and Knowledge Base in which all genes changed by more than 1.5 fold were queried
Paper: Gene Expression in Temporal Lobe Epilepsy is Consistent with Increased Release of Glutamate by Astrocytes. Tih-Shih Lee, et al. Mol Med. 2007 Jan-Feb;13(1-2):1-13. PMC1869627, Figure 2
Automatic matches of the figure's words to Homo sapiens gene names (unchecked): AHNAK, S100A6, S100B, GFAP, MSN, ADAMTS3, RDX, CAPN3, CRYAB, TNC, CAST, CAPN2, PPFIA1, TTN, FGF1, S100A8, NR4A2

Caption: A pathway diagram developed using the Ingenuity Pathways Analysis and Knowledge Base in which all genes changed by more than 1.5 fold were queried. This diagram shows one of the relational networks in which all up-regulated genes (green) were those related to astrocyte structure or function. This network is very significant with a score of 40, which means that the association by chance alone is less than 99.99%. Those genes with a significant increase in fold change in our study are shaded green, while those with a decrease are shaded in red. In the diagram, the vertical diamond shape represents an enzyme, a horizontal diamond is a peptidase, downward pointing triangle is a kinase, horizontal rectangle is a nuclear receptor, the oval a transcription factor, and the round other genes. Lines with arrow head = acts on; line with short perpendicular line at end = inhibits; plain line = binds only.Abbreviations of gene names: ADAMTS3, Disintegrin-like and metalloprotease with thrombospondin type 1 motif, 3; AHNAK, AHNAK nucleoprotein (desmoyokin); CAPN2, Calpain 2; CAPN3, Calpain 3; CAST, Calpastatin; CD44, CD44 antigen (homing function and Indian blood group system); CRYAB, Crystallin α B; CSPG2, Chondroitin sulfate proteoglycan 2 (Versican); CSPG3, Chondroitin sulfate proteoglycan 3 (neurocan); FBXW7, F-box and WD-40 domain protein 7; FGF1, Fibroblast growth factor 1 (acidic); FGFR2, Fibroblast growth factor receptor 2; G3PB2, Ras-GTPase activating protein SH3 domain-binding protein 2; GFAP, Glial fibrillary acidic protein; KIAA0992, Palladin; MET, Met proto-oncogene (hepatocyte growth factor receptor); MSN, Moesin; NET1, Neuroepithelial cell transforming gene 1; NFKBIA, Nuclear factor kappa light polypeptide gene enhancer in B-cells inhibitor, alpha; PCTK3, PCTAIRE protein kinase 3; PDE8A, Phosphodiesterase 8A; PLEC1, Plectin 1, intermediate filament binding protein 500kDa; PPFIA1, Protein tyrosine phosphatase, receptor type f, interacting protein (liprin), α 1; PSEN1, Presenilin 1 (Alzheimer disease 3); PTGS2, Prostaglandin-endoperoxide synthase 2 (G/H synthase and cyclooxygenase); RDX, Radixin; S100A6, S100 calcium binding protein A6 (calcyclin); S100B, S100 calcium binding protein, β (neural); TNC, Tenascin-C; TTN, Titin; VCAM1, Vascular cell adhesion molecule 1; VIL2, Villin 2 (ezrin); YWHAZ, Tyrosine 3-monooxygenase/tryptophan 5-monooxygenase activation protein, zeta.
